# C1c-C1c:*-*:C1b+C6a+N1b-C1b+C6a+N1b
KEGG reaction class RC03309 (atom-type changes at the reaction centre, the different atoms and the matched atoms)

Substrate-product pairs:
  N-Acetyl-L-glutamate / N-Acetyl-D-glutamate
  UDP-N-acetylmuramoyl-L-alanyl-D-glutamate / UDP-N-acetyl-alpha-D-muramoyl-L-alanyl-L-glutamate
  L-Alanyl-D-glutamate / L-Alanyl-L-glutamate

Reactions:
  L-Alanyl-D-glutamate <=> L-Alanyl-L-glutamate (R10938)
  ATP + UDP-N-acetyl-alpha-D-muramoyl-L-alanyl-L-glutamate + H2O <=> AMP + Diphosphate + UDP-N-acetylmuramoyl-L-alanyl-D-glutamate (R12271)
  N-Acetyl-D-glutamate <=> N-Acetyl-L-glutamate (R13097)

Pathways:
  D-Amino acid metabolism (rn00470)
  Peptidoglycan biosynthesis (rn00550)
  Metabolic pathways (rn01100)

Orthologs:
  L-Ala-D/L-Glu epimerase / N-acetyl-D-glutamate racemase [EC:5.1.1.20 5.1.1.25] (K19802)
  UDP-N-acetyl-alpha-D-muramoyl-L-alanyl-L-glutamate epimerase [EC:5.1.1.23] (K23170)
